Curated chemical-gene interactions, Comparative Toxicogenomics Database
Organism: Plutella xylostella

Interactions in context:
- ACHE protein affects the susceptibility to the compound (PMID 28911742)

Compound: Mevinphos (MeSH D008799)
